CPOX (Homo sapiens): relations recorded in Recon X
The pairs below are inferred automatically from reactions and complexes. Any citations are for those, not for the pair itself.

CPOX catalyses a step that follows the step catalysed by UROD [PMID 3015909, 8159699, 8407975, 14633982].
CPOX controls consumption of coproporphyrinogen III(4-) [PMID 666752, 8159699, 8407975, 16176984, 16258391].
CPOX controls production of protoporphyrinogen(2-) [PMID 666752, 8159699, 8407975, 16176984, 16258391].